# Metabolic pathways (part 34 of 40)
KEGG reference pathway map01100

Further reactions:
- GT3 <=> GT2. Reaction R05952: UDP-N-acetyl-D-galactosamine + GT3 <=> UDP + GT2 [EC 2.4.1.92]. Catalysed by (N-Acetylneuraminyl)-galactosylglucosylceramide N-acetylgalactosaminyltransferase (B4GALNT1, GALGT, K00725).
- GT2 <=> GT1c. Reaction R05953: UDP-D-galactose + GT2 <=> UDP + GT1c [EC 2.4.1.62]. Catalysed by ganglioside galactosyltransferase (B3GALT4, K00715).
- GT1c <=> GQ1c. Reaction R05954: CMP-N-acetylneuraminate + GT1c <=> CMP + GQ1c [EC 2.4.3.-].
- GQ1c <=> GP1c. Reaction R05955: CMP-N-acetylneuraminate + GQ1c <=> CMP + GP1c [EC 2.4.99.-].
- Pectate <=> D-Galacturonate. Reaction R01982: Pectate + H2O <=> D-Galacturonate + Pectate [EC 3.2.1.15, 3.2.1.67]. Catalysed by polygalacturonase (K01184); galacturan 1,4-alpha-galacturonidase (K01213).
- Pectate <=> 4-(4-Deoxy-alpha-D-gluc-4-enuronosyl)-D-galacturonate. Reaction R02361: Pectate <=> 4-(4-Deoxy-alpha-D-gluc-4-enuronosyl)-D-galacturonate + Pectate [EC 4.2.2.2, 4.2.2.9]. Catalysed by pectate lyase (pel, K01728); pectate disaccharide-lyase (pelW, K01731); pectate lyase C (pelC, K19551); pectate lyase (PLY, K22539); pectate disaccharide-lyase (pelX, K22994).
- 4-(4-Deoxy-alpha-D-gluc-4-enuronosyl)-D-galacturonate <=> 5-Dehydro-4-deoxy-D-glucuronate. Reaction R04382: 4-(4-Deoxy-alpha-D-gluc-4-enuronosyl)-D-galacturonate <=> 2 5-Dehydro-4-deoxy-D-glucuronate [EC 4.2.2.6]. Catalysed by oligogalacturonide lyase (ogl, K01730).
- Reaction R04383: 5-Dehydro-4-deoxy-D-glucuronate <=> (4S)-4,6-Dihydroxy-2,5-dioxohexanoate [EC 5.3.1.17]. Catalysed by 4-deoxy-L-threo-5-hexosulose-uronate ketol-isomerase (kduI, K01815).
- Digalacturonate <=> 4-Deoxy-L-threo-hex-4-enopyranuronate. Reaction R13198: Digalacturonate <=> 4-Deoxy-L-threo-hex-4-enopyranuronate + D-Galacturonate [EC 4.2.2.6]. Catalysed by oligogalacturonide lyase (ogl, K01730).
- Reaction R13196: 4-Deoxy-L-threo-hex-4-enopyranuronate <=> 5-Dehydro-4-deoxy-D-glucuronate [EC 4.2.99.25]. Catalysed by unsaturated pyranuronate lyase (kdgF, K26933).
- Choline phosphate <=> Choline. Reaction R06871: Choline phosphate + H2O <=> Choline + Orthophosphate [EC 3.1.3.75]. Catalysed by phosphoethanolamine/phosphocholine phosphatase (PHOSPHO1, K06124).
- Phosphatidylethanolamine <=> Phosphatidate. Reaction R02051: Phosphatidylethanolamine + H2O <=> Ethanolamine + Phosphatidate [EC 3.1.4.4]. Catalysed by phospholipase D1/2 (PLD1_2, K01115); phospholipase D3/4 (PLD3_4, K16860); phospholipase D (pld, K17717).
- Phosphatidylethanolamine <=> Phosphatidylserine. Reaction R07376: Phosphatidylethanolamine + L-Serine <=> Phosphatidylserine + Ethanolamine [EC 2.7.8.29]. Catalysed by phosphatidylserine synthase 2 (PTDSS2, K08730).
- Ethanolamine <=> Acetaldehyde. Reaction R00749: Ethanolamine <=> Acetaldehyde + Ammonia [EC 4.3.1.7]. Catalysed by ethanolamine ammonia-lyase large subunit (eutB, K03735); ethanolamine ammonia-lyase small subunit (eutC, K03736); ethanolamine utilization protein EutA (eutA, K04019).
- CDP-diacylglycerol <=> Phosphatidylglycerophosphate. Reaction R01801: CDP-diacylglycerol + sn-Glycerol 3-phosphate <=> CMP + Phosphatidylglycerophosphate [EC 2.7.8.5]. Catalysed by CDP-diacylglycerol---glycerol-3-phosphate 3-phosphatidyltransferase (PGS1, pgsA, K00995).
- Phosphatidylglycerophosphate <=> Phosphatidylglycerol. Reaction R02029: Phosphatidylglycerophosphate + H2O <=> Phosphatidylglycerol + Orthophosphate [EC 3.1.3.27]. Catalysed by phosphatidylglycerophosphatase (GEP4, pgpP, K01094); phosphatidylglycerophosphatase A (pgpA, K01095); phosphatidylglycerophosphatase B (pgpB, K01096).
- CDP-diacylglycerol + Phosphatidylglycerol <=> Cardiolipin. Reaction R02030: Phosphatidylglycerol + CDP-diacylglycerol <=> Cardiolipin + CMP [EC 2.7.8.41]. Catalysed by cardiolipin synthase (CMP-forming) (CRLS, K08744).
- Cardiolipin <=> Phosphatidylglycerol. Reaction R07390: 2 Phosphatidylglycerol <=> Cardiolipin + Glycerol [EC 2.7.8.-]. Catalysed by cardiolipin synthase A/B (clsA_B, K06131).
- Cardiolipin <=> Phosphatidylglycerol. Reaction R11062: Phosphatidylglycerol + Phosphatidylethanolamine <=> Cardiolipin + Ethanolamine [EC 2.7.8.-]. Catalysed by cardiolipin synthase C (clsC, K06132).
- D-Glucose 6-phosphate <=> D-Glucose. Reaction R00299: ATP + D-Glucose <=> ADP + D-Glucose 6-phosphate [EC 2.7.1.1, 2.7.1.2]. Catalysed by hexokinase (HK, K00844); glucokinase (glk, K00845); glucokinase (GCK, K12407); glucokinase (glk, K25026).
- D-Glucose 6-phosphate <=> D-Glucose. Reaction R00303: D-Glucose 6-phosphate + H2O <=> D-Glucose + Orthophosphate [EC 3.1.3.58, 3.1.3.9]. Catalysed by glucose-6-phosphatase (G6PC, K01084).
- Reaction R00771: D-Glucose 6-phosphate <=> D-Fructose 6-phosphate [EC 5.3.1.9]. Catalysed by glucose-6-phosphate isomerase (GPI, pgi, K01810); glucose-6-phosphate isomerase, archaeal (pgi1, K06859); transaldolase / glucose-6-phosphate isomerase (tal-pgi, K13810); glucose/mannose-6-phosphate isomerase (pgi-pmi, K15916).
- Reaction R07324: D-Glucose 6-phosphate <=> 1D-myo-Inositol 3-phosphate [EC 5.5.1.4]. Catalysed by myo-inositol-1-phosphate synthase (INO1, ISYNA1, K01858).
- D-Ornithine <=> 5-Amino-2-oxopentanoic acid. Reaction R02457: D-Ornithine + H2O + Oxygen <=> 5-Amino-2-oxopentanoic acid + Ammonia + Hydrogen peroxide [EC 1.4.3.3]. Catalysed by D-amino-acid oxidase (DAO, aao, K00273).
- 5-Amino-2-oxopentanoic acid <=> 5-Guanidino-2-oxopentanoate. Reaction R03250: 5-Amino-2-oxopentanoic acid + Urea <=> 5-Guanidino-2-oxopentanoate + H2O.
- D-Ornithine <=> D-Arginine. Reaction R02458: D-Arginine + H2O <=> D-Ornithine + Urea [EC 3.5.3.10]. Catalysed by guanidinobutyrase / D-arginase (gbh, K25365).
- D-Ornithine <=> 5-Amino-2-oxopentanoic acid. Reaction R02459: D-Ornithine + 2-Oxo acid <=> 5-Amino-2-oxopentanoic acid + D-Amino acid [EC 2.6.1.21]. Catalysed by D-alanine transaminase (dat, K00824).
- Reaction R02460: D-Ornithine <=> Bacitracin.
- Reaction R02461: D-Ornithine <=> (2R,4S)-2,4-Diaminopentanoate [EC 5.4.3.5]. Catalysed by D-ornithine 4,5-aminomutase subunit beta (oraE, K17898); D-ornithine 4,5-aminomutase subunit alpha (oraS, K17899).
- (2R,4S)-2,4-Diaminopentanoate <=> 2-Amino-4-oxopentanoic acid. Reaction R04200: (2R,4S)-2,4-Diaminopentanoate + H2O + NAD+ <=> 2-Amino-4-oxopentanoic acid + Ammonia + NADH + H+ [EC 1.4.1.12, 1.4.1.26]. Catalysed by 2,4-diaminopentanoate dehydrogenase (ord, K21672).
- (2R,4S)-2,4-Diaminopentanoate <=> 2-Amino-4-oxopentanoic acid. Reaction R04201: (2R,4S)-2,4-Diaminopentanoate + NADP+ + H2O <=> 2-Amino-4-oxopentanoic acid + NADPH + Ammonia + H+ [EC 1.4.1.12]. Catalysed by 2,4-diaminopentanoate dehydrogenase (ord, K21672).
- D-Ornithine <=> Putrescine. Reaction R12304: D-Ornithine <=> Putrescine + CO2 [EC 4.1.1.116]. Catalysed by D-ornithine/D-lysine decarboxylase (dokD, K23385).
- Lactosylceramide <=> Glucosylceramide. Reaction R03355: Lactosylceramide + H2O <=> Glucosylceramide + D-Galactose [EC 3.2.1.23]. Catalysed by beta-galactosidase (lacZ, K01190); beta-galactosidase (GLB1, ELNR1, K12309).
- Lactosylceramide <=> GA2. Reaction R05938: UDP-N-acetyl-D-galactosamine + Lactosylceramide <=> UDP + GA2 [EC 2.4.1.92]. Catalysed by (N-Acetylneuraminyl)-galactosylglucosylceramide N-acetylgalactosaminyltransferase (B4GALNT1, GALGT, K00725).
- GA2 <=> Asialo-GM1. Reaction R05956: UDP-D-galactose + GA2 <=> UDP + Asialo-GM1 [EC 2.4.1.62]. Catalysed by ganglioside galactosyltransferase (B3GALT4, K00715).
- Asialo-GM1 <=> GM1b. Reaction R05957: CMP-N-acetylneuraminate + Asialo-GM1 <=> CMP + GM1b [EC 2.4.3.2]. Catalysed by beta-galactoside alpha-2,3-sialyltransferase (sialyltransferase 4A) (ST3GAL1, K00780); beta-galactoside alpha-2,3-sialyltransferase (sialyltransferase 4B) (ST3GAL2, K03368).
- GM1b <=> GD1c. Reaction R05958: CMP-N-acetylneuraminate + GM1b <=> CMP + GD1c. Catalysed by alpha-N-acetyl-neuraminate alpha-2,8-sialyltransferase (sialyltransferase 8E) (ST8SIA5, K03369).
- Lactosylceramide <=> Lactosylceramide sulfate. Reaction R12960: 3'-Phosphoadenylyl sulfate + Lactosylceramide <=> Adenosine 3',5'-bisphosphate + Lactosylceramide sulfate [EC 2.8.2.11]. Catalysed by galactosylceramide sulfotransferase (GAL3ST1, K01019).
- Lactosylceramide sulfate <=> Gangliotriaosylceramide-II3 sulfate. Reaction R12962: UDP-N-acetyl-D-galactosamine + Lactosylceramide sulfate <=> UDP + Gangliotriaosylceramide-II3 sulfate [EC 2.4.1.92]. Catalysed by (N-Acetylneuraminyl)-galactosylglucosylceramide N-acetylgalactosaminyltransferase (B4GALNT1, GALGT, K00725).
- Lactosylceramide sulfate <=> Gangliotriaosylceramide-II3 sulfate. Reaction R12963: Gangliotriaosylceramide-II3 sulfate + H2O <=> Lactosylceramide sulfate + N-Acetyl-D-galactosamine [EC 3.2.1.52]. Catalysed by hexosaminidase (HEXA_B, K12373).
- Lactosylceramide <=> Lactosylceramide sulfate. Reaction R12961: Lactosylceramide sulfate + H2O <=> Lactosylceramide + Sulfate [EC 3.1.6.8]. Catalysed by arylsulfatase A (ARSA, K01134).
- Glutathione <=> Cys-Gly. Reaction R00494: Glutathione + H2O <=> Cys-Gly + L-Glutamate [EC 3.4.19.13]. Catalysed by gamma-glutamyltranspeptidase / glutathione hydrolase (ggt, K00681); gamma-glutamyltranspeptidase / glutathione hydrolase / leukotriene-C4 hydrolase (GGT1_5, CD224, K18592).
- Cys-Gly <=> Glycine + L-Cysteine. Reaction R00899: Cys-Gly + H2O <=> L-Cysteine + Glycine [EC 3.4.11.1, 3.4.11.2, 3.4.11.23, 3.4.13.-]. Catalysed by leucyl aminopeptidase (CARP, pepA, K01255); aminopeptidase N (pepN, K01256); dipeptidase D (pepD, K01270); PepB aminopeptidase (pepB, K07751); aminopeptidase N (ANPEP, CD13, K11140); cytosol aminopeptidase (LAP3, K11142); Cys-Gly metallodipeptidase DUG1 (DUG1, K15428).
- Glutathione <=> (5-L-Glutamyl)-L-amino acid. Reaction R01262: Glutathione + L-Amino acid <=> Cys-Gly + (5-L-Glutamyl)-L-amino acid [EC 2.3.2.2]. Catalysed by gamma-glutamyltranspeptidase / glutathione hydrolase (ggt, K00681); gamma-glutamyltranspeptidase / glutathione hydrolase / leukotriene-C4 hydrolase (GGT1_5, CD224, K18592).
- (5-L-Glutamyl)-L-amino acid <=> 5-Oxoproline. Reaction R03749: (5-L-Glutamyl)-L-amino acid <=> 5-Oxoproline + L-Amino acid [EC 4.3.2.9]. Catalysed by gamma-glutamylcyclotransferase (GGCT, K00682); gamma-glutamylcyclotransferase, plant (GGCT, K22596).
- Glutathione <=> R-S-Glutathione. Reaction R03522: RX + Glutathione <=> Halide + R-S-Glutathione [EC 2.5.1.18]. Catalysed by glutathione S-transferase (GST, gst, K00799); prostaglandin-H2 D-isomerase / glutathione transferase (HPGDS, K04097); glutathione S-transferase kappa 1 (GSTK1, K13299); glutathione dehydrogenase/transferase (DHAR, K21888); glutathione S-transferase P (GSTP, K23790); glutathione transferase (LANCL1, K25210).
- R-S-Glutathione <=> R-S-Cysteinylglycine. Reaction R03916: R-S-Glutathione + H2O <=> R-S-Cysteinylglycine + L-Glutamate [EC 2.3.2.2]. Catalysed by gamma-glutamyltranspeptidase / glutathione hydrolase (ggt, K00681); gamma-glutamyltranspeptidase / glutathione hydrolase / leukotriene-C4 hydrolase (GGT1_5, CD224, K18592).
- R-S-Cysteinylglycine <=> S-Substituted L-cysteine. Reaction R04951: R-S-Cysteinylglycine + H2O <=> S-Substituted L-cysteine + Glycine [EC 3.4.11.1, 3.4.11.2, 3.4.11.23, 3.4.13.-]. Catalysed by leucyl aminopeptidase (CARP, pepA, K01255); aminopeptidase N (pepN, K01256); dipeptidase D (pepD, K01270); PepB aminopeptidase (pepB, K07751); aminopeptidase N (ANPEP, CD13, K11140); cytosol aminopeptidase (LAP3, K11142); Cys-Gly metallodipeptidase DUG1 (DUG1, K15428).
- S-Substituted L-cysteine <=> S-Substituted N-acetyl-L-cysteine. Reaction R04950: Acetyl-CoA + S-Substituted L-cysteine <=> CoA + S-Substituted N-acetyl-L-cysteine [EC 2.3.1.80]. Catalysed by N-acetyltransferase 8 (NAT8, K20838).
- Links Glutathione and Glutathione disulfide. Reaction R05267: Hydrochloric acid + Hydroquinone + Glutathione disulfide <=> Chlorohydroquinone + 2 Glutathione [EC 2.5.1.-]. Catalysed by 2,5-dichlorohydroquinone reductive dechlorinase (linD, K15239).
- Glutathione disulfide <=> Glutathione. Reaction R00115: 2 Glutathione + NADP+ <=> Glutathione disulfide + NADPH + H+ [EC 1.8.1.7]. Catalysed by glutathione reductase (NADPH) (GSR, gor, K00383).
- Links Glutathione and Glutathione disulfide. Reaction R05269: 2,5-Dichlorohydroquinone + 2 Glutathione <=> Chlorohydroquinone + Glutathione disulfide + Hydrochloric acid [EC 2.5.1.-]. Catalysed by 2,5-dichlorohydroquinone reductive dechlorinase (linD, K15239).
- Glutathione disulfide <=> Glutathione. Reaction R00120: Oxygen + 2 Glutathione <=> Glutathione disulfide + Hydrogen peroxide [EC 1.8.3.3]. Enzyme: glutathione oxidase.
- Glutathione <=> 5-Oxoproline + Cys-Gly. Reaction R11861: Glutathione <=> Cys-Gly + 5-Oxoproline [EC 4.3.2.7]. Catalysed by glutathione-specific gamma-glutamylcyclotransferase (CHAC, chaC, K07232).
- Glutathione disulfide <=> Glutathione. Reaction R00274: Hydrogen peroxide + 2 Glutathione <=> Glutathione disulfide + 2 H2O [EC 1.11.1.9]. Catalysed by glutathione peroxidase (gpx, btuE, K00432).
- Glutathione disulfide <=> Glutathione. Reaction R01109: Cystine + 2 Glutathione <=> Glutathione disulfide + 2 Cysteine [EC 1.8.4.4]. Enzyme: glutathione---cystine transhydrogenase.
- Glutathione disulfide <=> Glutathione. Reaction R01110: Homocystine + 2 Glutathione <=> Glutathione disulfide + 2 Homocysteine [EC 1.8.4.1]. Enzyme: glutathione---homocystine transhydrogenase.
- Glutathione disulfide <=> Glutathione. Reaction R01111: CoA + Glutathione disulfide <=> CoA-glutathione + Glutathione [EC 1.8.4.3]. Enzyme: glutathione---CoA-glutathione transhydrogenase.
- Glutathione disulfide <=> Glutathione. Reaction R01875: Thiosulfate + 2 Glutathione + H+ <=> Sulfite + Glutathione disulfide + Hydrogen sulfide [EC 2.8.1.3]. Enzyme: thiosulfate---thiol sulfurtransferase.
- Glutathione disulfide <=> Glutathione. Reaction R02824: Insulin + 2 Glutathione <=> Reduced insulin + Glutathione disulfide [EC 1.8.4.2]. Catalysed by protein-disulfide reductase (glutathione) (TXNDC12, K05360).
- Glutathione disulfide <=> Glutathione. Reaction R03167: Lipid hydroperoxide + 2 Glutathione <=> Lipid + Glutathione disulfide + 2 H2O [EC 1.11.1.12]. Catalysed by phospholipid-hydroperoxide glutathione peroxidase (GPX4, K05361).
- Glutathione disulfide <=> Glutathione. Reaction R03915: Protein dithiol + Glutathione disulfide <=> Protein disulfide + 2 Glutathione [EC 1.8.4.2]. Catalysed by protein-disulfide reductase (glutathione) (TXNDC12, K05360).
- Glutathione disulfide <=> Glutathione. Reaction R03984: Pyrimidodiazepine + Glutathione disulfide + H2O <=> 6-Pyruvoyltetrahydropterin + 2 Glutathione [EC 1.5.4.1]. Catalysed by pyrimidodiazepine synthase (SE, K00310).
- Glutathione disulfide <=> Glutathione. Reaction R04039: [Xanthine dehydrogenase] + Glutathione disulfide <=> [Xanthine oxidase] + 2 Glutathione [EC 1.8.4.7]. Enzyme: enzyme-thiol transhydrogenase (glutathione-disulfide).
- Glutathione disulfide <=> Glutathione. Reaction R12578: 2 Glutathione + ROOH <=> Glutathione disulfide + H2O + ROH [EC 1.11.1.27]. Catalysed by peroxiredoxin 6 (PRDX6, K11188); glutathione-dependent peroxiredoxin (pgdX, K24136); glutaredoxin/glutathione-dependent peroxiredoxin (PRX1, K24137); glutaredoxin/glutathione-dependent peroxiredoxin (prx3, K24138).
- Lc4Cer <=> 3'-isoLM1. Reaction R06153: CMP-N-acetylneuraminate + Lc4Cer <=> CMP + 3'-isoLM1 [EC 2.4.3.6]. Catalysed by N-acetyllactosaminide alpha-2,3-sialyltransferase (sialyltransferase 6) (ST3GAL3, K00781); beta-galactoside alpha-2,3-sialyltransferase (sialyltransferase 4C) (ST3GAL4, K03494).
- 3'-isoLM1 <=> Fuc-3'-isoLM1. Reaction R06165: GDP-L-fucose + 3'-isoLM1 <=> GDP + Fuc-3'-isoLM1 [EC 2.4.1.65]. Catalysed by galactoside 3(4)-fucosyltransferase 3 (FUT3, K00716).
- Lc4Cer <=> IV2Fuc-Lc4Cer. Reaction R06156: GDP-L-fucose + Lc4Cer <=> GDP + IV2Fuc-Lc4Cer [EC 2.4.1.69]. Catalysed by galactoside 2-L-fucosyltransferase 1/2 (FUT1_2, K00718).
- IV2Fuc-Lc4Cer <=> IV2Fuc,III4Fuc-Lc4Cer. Reaction R06163: GDP-L-fucose + IV2Fuc-Lc4Cer <=> GDP + IV2Fuc,III4Fuc-Lc4Cer [EC 2.4.1.65]. Catalysed by galactoside 3(4)-fucosyltransferase 3 (FUT3, K00716).
- IV2Fuc-Lc4Cer <=> Type IB glycolipid. Reaction R06168: UDP-D-galactose + IV2Fuc-Lc4Cer <=> UDP + Type IB glycolipid [EC 2.4.1.37]. Catalysed by histo-blood group ABO system transferase (ABO, K00709).
- Type IB glycolipid <=> BLeb glycolipid. Reaction R06164: GDP-L-fucose + Type IB glycolipid <=> GDP + BLeb glycolipid [EC 2.4.1.65]. Catalysed by galactoside 3(4)-fucosyltransferase 3 (FUT3, K00716).
- Lc4Cer <=> (Gal)3 (Glc)1 (GlcNAc)1 (Cer)1. Reaction R06169: UDP-D-galactose + Lc4Cer <=> UDP + G00038 [EC 2.4.1.87]. Catalysed by N-acetyllactosaminide 3-alpha-galactosyltransferase (GGTA1, K00743).
- (Gal)3 (Glc)1 (GlcNAc)1 (Cer)1 <=> Type IB glycolipid. Reaction R06170: GDP-L-fucose + G00038 <=> GDP + Type IB glycolipid [EC 2.4.1.69]. Catalysed by galactoside 2-L-fucosyltransferase 1/2 (FUT1_2, K00718).
- Paragloboside <=> nLc5Cer. Reaction R05975: UDP-N-acetyl-D-glucosamine + Paragloboside <=> UDP + nLc5Cer [EC 2.4.1.149, 2.4.1.163]. Catalysed by N-acetyllactosaminide beta-1,3-N-acetylglucosaminyltransferase (B3GNT2, K00741); beta-1,3-N-acetylglucosaminyltransferase 3 (B3GNT3, K07970); beta-1,3-N-acetylglucosaminyltransferase 4 (B3GNT4, K07971).
- nLc5Cer <=> nLc6Cer. Reaction R06033: UDP-D-galactose + nLc5Cer <=> UDP + nLc6Cer [EC 2.4.1.-]. Catalysed by beta-1,4-galactosyltransferase 1 (B4GALT1, K07966); beta-1,4-galactosyltransferase 3 (B4GALT3, K07968); beta-1,4-galactosyltransferase 4 (B4GALT4, K07969).
- nLc6Cer <=> (Gal)3 (Glc)1 (GlcNAc)3 (Cer)1. Reaction R06189: UDP-N-acetyl-D-glucosamine + nLc6Cer <=> UDP + G00077 [EC 2.4.1.150]. Catalysed by N-acetyllactosaminide beta-1,6-N-acetylglucosaminyltransferase (GCNT2, K00742).
- (Gal)3 (Glc)1 (GlcNAc)3 (Cer)1 <=> iso-nLc8Cer. Reaction R06021: UDP-D-galactose + G00077 <=> UDP + iso-nLc8Cer [EC 2.4.1.-].
- Paragloboside <=> IV3Gala-nLc4-Cer. Reaction R05978: UDP-D-galactose + Paragloboside <=> UDP + IV3Gala-nLc4-Cer [EC 2.4.1.87]. Catalysed by N-acetyllactosaminide 3-alpha-galactosyltransferase (GGTA1, K00743).
- IV3Gala-nLc4-Cer <=> Type II B antigen. Reaction R06027: GDP-L-fucose + IV3Gala-nLc4-Cer <=> GDP + Type II B antigen [EC 2.4.1.-]. Catalysed by galactoside 2-L-fucosyltransferase 1/2 (FUT1_2, K00718).
- Type II B antigen <=> III3,IV2Fuca,IV3Gala-nLc4-Cer. Reaction R13174: Type II B antigen + GDP-L-fucose <=> III3,IV2Fuca,IV3Gala-nLc4-Cer + GDP [EC 2.4.1.65]. Catalysed by galactoside 3(4)-fucosyltransferase 3 (FUT3, K00716).
- Paragloboside <=> IV2Fuc-nLc4Cer. Reaction R06024: GDP-L-fucose + Paragloboside <=> GDP + IV2Fuc-nLc4Cer [EC 2.4.1.69]. Catalysed by galactoside 2-L-fucosyltransferase 1/2 (FUT1_2, K00718).
- IV2Fuc-nLc4Cer <=> Type II B antigen. Reaction R06029: UDP-D-galactose + IV2Fuc-nLc4Cer <=> UDP + Type II B antigen [EC 2.4.1.37]. Catalysed by histo-blood group ABO system transferase (ABO, K00709).
- IV2Fuc-nLc4Cer <=> III3,IV2Fuc-nLc4Cer. Reaction R06095: GDP-L-fucose + IV2Fuc-nLc4Cer <=> GDP + III3,IV2Fuc-nLc4Cer [EC 2.4.1.152, 2.4.1.65, 2.4.1.-]. Catalysed by galactoside 3(4)-fucosyltransferase 3 (FUT3, K00716); 4-galactosyl-N-acetylglucosaminide 3-alpha-L-fucosyltransferase (FUT9, K03663); galactoside alpha-1,3-fucosyltransferase 4 (FUT4, K07632); galactoside alpha-1,3-fucosyltransferase 5 (FUT5, K07633); galactoside alpha-1,3-fucosyltransferase 6 (FUT6, K07634).
- Paragloboside <=> III3Fuc-nLc4Cer. Reaction R06025: GDP-L-fucose + Paragloboside <=> GDP + III3Fuc-nLc4Cer [EC 2.4.1.152, 2.4.1.65, 2.4.1.-]. Catalysed by galactoside 3(4)-fucosyltransferase 3 (FUT3, K00716); 4-galactosyl-N-acetylglucosaminide 3-alpha-L-fucosyltransferase (FUT9, K03663); galactoside alpha-1,3-fucosyltransferase 4 (FUT4, K07632); galactoside alpha-1,3-fucosyltransferase 5 (FUT5, K07633); galactoside alpha-1,3-fucosyltransferase 6 (FUT6, K07634).
- Paragloboside <=> IV4Gala-nLc4-Cer. Reaction R11375: UDP-D-galactose + Paragloboside <=> UDP + IV4Gala-nLc4-Cer [EC 2.4.1.228]. Catalysed by lactosylceramide 4-alpha-galactosyltransferase (A4GALT, K01988).
- Paragloboside <=> PX2. Reaction R11378: UDP-N-acetyl-D-galactosamine + Paragloboside <=> UDP + PX2 [EC 2.4.1.79]. Catalysed by galactosylgalactosylglucosylceramide beta-D-acetylgalactosaminyltransferase (B3GALNT1, B3GALT3, K00719).
- Tetrathionate <=> Thiosulfate. Reaction R10150: Tetrathionate + 2 e- <=> 2 Thiosulfate. Catalysed by tetrathionate reductase subunit A (ttrA, K08357); tetrathionate reductase subunit B (ttrB, K08358); tetrathionate reductase subunit C (ttrC, K08359).
- Reaction R03163: L-Fucose <=> L-Fuculose [EC 5.3.1.25, 5.3.1.3]. Catalysed by L-fucose/D-arabinose isomerase (fucI, K01818).
- L-Fuculose <=> L-Fuculose 1-phosphate. Reaction R03241: ATP + L-Fuculose <=> ADP + L-Fuculose 1-phosphate [EC 2.7.1.51]. Catalysed by L-fuculokinase (fucK, K00879).
- L-Fuculose 1-phosphate <=> Glycerone phosphate. Reaction R02262: L-Fuculose 1-phosphate <=> Glycerone phosphate + (S)-Lactaldehyde [EC 4.1.2.17]. Catalysed by L-fuculose-phosphate aldolase (fucA, K01628).
- L-Fucose <=> L-Fucono-1,5-lactone. Reaction R08926: L-Fucose + NAD+ <=> L-Fucono-1,5-lactone + NADH + H+ [EC 1.1.1.122]. Catalysed by D-threo-aldose 1-dehydrogenase (K00064); D-threo-aldose 1-dehydrogenase (HSD17B14, K28472).
- L-Fucono-1,5-lactone <=> L-Fuconate. Reaction R10689: L-Fucono-1,5-lactone + H2O <=> L-Fuconate [EC 3.1.1.120, 3.1.1.-]. Catalysed by L-fucono-1,5-lactonase (K07046).
- Dolichyl diphosphate <=> Dolichyl phosphate. Reaction R01004: Dolichyl diphosphate + H2O <=> Dolichyl phosphate + Orthophosphate [EC 3.6.1.43]. Catalysed by dolichyldiphosphatase (DOLPP1, K07252).
- Strychnine <=> 10-Hydroxystrychnine. Reaction R13338: Strychnine + [Reduced NADPH---hemoprotein reductase] + Oxygen <=> 10-Hydroxystrychnine + [Oxidized NADPH---hemoprotein reductase] + H2O [EC 1.14.14.189]. Catalysed by strychnine 10-hydroxylase (K27786).
- 10-Hydroxystrychnine <=> beta-Colubrine. Reaction R13339: 10-Hydroxystrychnine + S-Adenosyl-L-methionine <=> beta-Colubrine + S-Adenosyl-L-homocysteine [EC 2.1.1.397]. Catalysed by hydroxystrychnine O-methyltransferase (OMT, K27787).
- Fusarinine C <=> Triacetylfusarinine C. Reaction R13755: Fusarinine C + 3 Acetyl-CoA <=> Triacetylfusarinine C + 3 CoA [EC 2.3.1.-]. Catalysed by fusarinine C N2-transacetylase (SIDG, K22153).
- (2S)-2,3-Dihydroxypropane-1-sulfonate <=> 2-Oxo-3-hydroxypropane-1-sulfonate. Reaction R13574: (2S)-2,3-Dihydroxypropane-1-sulfonate + NADP+ <=> 2-Oxo-3-hydroxypropane-1-sulfonate + NADPH + H+ [EC 1.1.1.-]. Catalysed by (S)-2,3-Dihydroxypropane-1-sulfonate 2-dehydrogenase (hpsO, K28642).
- 2-Oxo-3-hydroxypropane-1-sulfonate <=> (R)-2,3-Dihydroxypropane-1-sulfonate. Reaction R13575: 2-Oxo-3-hydroxypropane-1-sulfonate + NADH + H+ <=> (R)-2,3-Dihydroxypropane-1-sulfonate + NAD+ [EC 1.1.1.-]. Catalysed by (R)-2,3-Dihydroxypropane-1-sulfonate 2-dehydrogenase (hpsP, K28643).
- (R)-2,3-Dihydroxypropane-1-sulfonate <=> (2R)-3-Sulfolactate. Reaction R09545: (R)-2,3-Dihydroxypropane-1-sulfonate + 2 NAD+ + H2O <=> (2R)-3-Sulfolactate + 2 NADH + 2 H+ [EC 1.1.1.308]. Catalysed by sulfopropanediol 3-dehydrogenase (hpsN, K15509).
- Nitroalkane <=> Nitrite. Reaction R00025: Ethylnitronate + Oxygen + Reduced FMN <=> Acetaldehyde + Nitrite + FMN + H2O [EC 1.13.12.16]. Catalysed by nitronate monooxygenase (ncd2, npd, K00459).
- D-Urobilinogen <=> D-Urobilin. Reaction R00070: 2 D-Urobilinogen + Oxygen <=> 2 D-Urobilin + 2 H2O. Non-enzymatic.
- Reaction R00099: Cob(I)alamin <=> Cob(II)alamin.
- Reaction R00097: Cob(II)alamin <=> Aquacob(III)alamin.
- Adenosine tetraphosphate <=> ATP. Reaction R00128: Adenosine tetraphosphate + H2O <=> ATP + Orthophosphate [EC 3.6.1.14]. Enzyme: adenosine-tetraphosphatase.
- Peptide <=> L-Proline. Reaction R00135: Peptide + H2O <=> L-Proline + Peptide [EC 3.4.11.5]. Catalysed by proline iminopeptidase (pip, K01259); cytosol aminopeptidase (LAP3, K11142).
- Pyridoxal <=> Pyridoxal phosphate. Reaction R00173: Pyridoxal phosphate + H2O <=> Pyridoxal + Orthophosphate [EC 3.1.3.74]. Catalysed by pyridoxal phosphatase (PDXP, K07758); pyridoxal phosphate phosphatase PHOSPHO2 (PHOSPHO2, K13248); pyridoxal phosphatase (ybhA, K28853); sugar-phosphatase / pyridoxal phosphatase (yigL, K28854).
- P1,P3-Bis(5'-adenosyl) triphosphate <=> ADP. Reaction R00187: P1,P3-Bis(5'-adenosyl) triphosphate + H2O <=> ADP + AMP [EC 3.6.1.29]. Catalysed by bis(5'-adenosyl)-triphosphatase (FHIT, K01522); ectonucleotide pyrophosphatase/phosphodiesterase family member 4 (ENPP4, K18424).
- (R)-Malate <=> Pyruvate. Reaction R00215: (R)-Malate + NAD+ <=> Pyruvate + CO2 + NADH + H+ [EC 1.1.1.83]. Catalysed by tartrate dehydrogenase/decarboxylase / D-malate dehydrogenase (ttuC, dmlA, K07246).
- Trithionate <=> HSO3-. Reaction R00295: Trithionate + HO- + NAD+ + 2 H2O <=> 3 HSO3- + NADH + H+ [EC 1.8.1.22]. Catalysed by dissimilatory sulfite reductase alpha subunit (dsrA, K11180); dissimilatory sulfite reductase beta subunit (dsrB, K11181); dissimilatory sulfite reductase flavoprotein subunit (dsrL, K27196).
- (R,R)-Tartaric acid <=> Oxaloacetate. Reaction R00339: (R,R)-Tartaric acid <=> Oxaloacetate + H2O [EC 4.2.1.32]. Catalysed by L(+)-tartrate dehydratase alpha subunit (ttdA, K03779); L(+)-tartrate dehydratase beta subunit (ttdB, K03780).
- 4-Carboxy-4-hydroxy-2-oxoadipate <=> Oxaloacetate. Reaction R00350: 4-Carboxy-4-hydroxy-2-oxoadipate <=> Oxaloacetate + Pyruvate [EC 4.1.3.17]. Catalysed by 4-hydroxy-4-methyl-2-oxoglutarate aldolase (ligK, galC, K10218).
- 4-Hydroxy-2-oxoglutarate <=> Glyoxylate. Reaction R00470: 4-Hydroxy-2-oxoglutarate <=> Pyruvate + Glyoxylate [EC 4.1.3.16, 4.1.3.42]. Catalysed by 2-dehydro-3-deoxyphosphogluconate aldolase / (4S)-4-hydroxy-2-oxoglutarate aldolase (eda, K01625); 4-hydroxy-2-oxoglutarate aldolase (HOGA1, K18123).
- L-Asparagine <=> L-Aspartate. Reaction R00483: ATP + L-Aspartate + Ammonia <=> AMP + Diphosphate + L-Asparagine [EC 6.3.1.1, 6.3.5.4]. Catalysed by aspartate--ammonia ligase (asnA, K01914).
- L-Asparagine <=> L-Aspartate. Reaction R00485: L-Asparagine + H2O <=> L-Aspartate + Ammonia [EC 3.5.1.1, 3.5.1.38, 3.5.5.4]. Catalysed by L-asparaginase (ansA, ansB, K01424); glutamin-(asparagin-)ase (aspQ, ansB, K05597); L-asparaginase / beta-aspartyl-peptidase (ASRGL1, iaaA, K13051).
- Formamide <=> Ammonia. Reaction R00524: Formamide + H2O <=> Formate + Ammonia [EC 3.5.1.49]. Catalysed by formamidase (fmdA, K01455).
- Nitrile <=> Ammonia. Reaction R00540: Nitrile + 2 H2O <=> Carboxylate + Ammonia [EC 3.5.5.1, 3.5.5.2, 3.5.5.5, 3.5.5.7]. Catalysed by nitrilase (K01501).
- L-Asparagine <=> L-Aspartate. Reaction R00578: ATP + L-Aspartate + L-Glutamine + H2O <=> AMP + Diphosphate + L-Asparagine + L-Glutamate [EC 6.3.5.4]. Catalysed by asparagine synthase (glutamine-hydrolysing) (asnB, ASNS, K01953).
- Inosine 5'-tetraphosphate <=> ITP. Reaction R00723: Inosine 5'-tetraphosphate + H2O <=> ITP + Orthophosphate [EC 3.6.1.14]. Enzyme: adenosine-tetraphosphatase.
- ITP <=> IDP. Reaction R00719: ITP + H2O <=> IDP + Orthophosphate [EC 3.6.1.5, 3.6.1.73]. Catalysed by apyrase (ENTPD1_3_8, CD39, K01510); inosine/xanthosine triphosphatase (yjjX, K01529); apyrase (APY, K14641); Golgi apyrase (YND1, K14642).
- IDP <=> IMP. Reaction R00961: IDP + H2O <=> IMP + Orthophosphate [EC 3.6.1.5, 3.6.1.6, 3.6.1.64]. Catalysed by apyrase (ENTPD1_3_8, CD39, K01510); ectonucleoside triphosphate diphosphohydrolase 5/6 (ENTPD5_6, K01511); soluble calcium-activated nucleotidase 1 (CANT1, K12304); ectonucleoside triphosphate diphosphohydrolase 4 (ENTPD4, LALP70, K12305); apyrase (APY, K14641); Golgi apyrase (YND1, K14642); U8 snoRNA-decapping enzyme (NUDT16, K16855).
- ITP <=> IMP. Reaction R00720: ITP + H2O <=> IMP + Diphosphate [EC 3.6.1.66, 3.6.1.8, 3.6.1.-]. Catalysed by XTP/dITP diphosphohydrolase (rdgB, ITPA, K01519); nucleoside triphosphate diphosphatase (mazG, K04765).
- ITP <=> IDP. Reaction R00722: ATP + IDP <=> ADP + ITP [EC 2.7.4.6]. Catalysed by nucleoside-diphosphate kinase (ndk, NME, K00940); adenylate/nucleoside-diphosphate kinase (AK9, K18533).
- Ethanol <=> Acetaldehyde. Reaction R00746: Ethanol + NADP+ <=> Acetaldehyde + NADPH + H+ [EC 1.1.1.2, 1.1.1.71]. Catalysed by alcohol dehydrogenase (NADP+) (AKR1A1, adh, K00002); alcohol/geraniol dehydrogenase (NADP+) (ahr, K12957); alcohol dehydrogenase (NADP+) (yahK, K13979).
- Ethanol <=> Acetaldehyde. Reaction R00754: Ethanol + NAD+ <=> Acetaldehyde + NADH + H+ [EC 1.1.1.1, 1.1.1.71]. Catalysed by alcohol dehydrogenase (ADH, K00001); S-(hydroxymethyl)glutathione dehydrogenase / alcohol dehydrogenase (frmA, ADH5, K00121); alcohol dehydrogenase (eutG, K04022); acetaldehyde dehydrogenase / alcohol dehydrogenase (adhE, K04072); alcohol dehydrogenase 1/7 (ADH1_7, K13951); alcohol dehydrogenase 6 (ADH6, K13952); alcohol dehydrogenase, propanol-preferring (adhP, K13953); alcohol dehydrogenase (yiaY, K13954); alcohol dehydrogenase 4 (ADH4, K13980); alcohol dehydrogenase class-P (ADH1, K18857); alcohol / (R,R)-butanediol / aldehyde dehydrogenase (adh, K28615).
- 2-(alpha-Hydroxyethyl)thiamine diphosphate <=> Acetaldehyde. Reaction R00755: Acetaldehyde + Thiamin diphosphate <=> 2-(alpha-Hydroxyethyl)thiamine diphosphate [EC 4.1.1.1]. Catalysed by pyruvate decarboxylase (PDC, pdc, K01568).
- Sucrose 6'-phosphate <=> UDP-glucose. Reaction R00766: UDP-glucose + D-Fructose 6-phosphate <=> UDP + Sucrose 6'-phosphate [EC 2.4.1.14]. Catalysed by sucrose-phosphate synthase (sps, SPS, K00696).
- Sucrose 6'-phosphate <=> Sucrose. Reaction R00805: Sucrose 6'-phosphate + H2O <=> Sucrose + Orthophosphate [EC 3.1.3.24]. Enzyme: sucrose-phosphate phosphatase.
- Maltose 6'-phosphate <=> D-Glucose 6-phosphate. Reaction R00838: H2O + Maltose 6'-phosphate <=> D-Glucose + D-Glucose 6-phosphate [EC 3.2.1.122]. Catalysed by maltose-6'-phosphate glucosidase (glvA, K01232).
- Mannitol <=> D-Fructose. Reaction R00865: Mannitol + 2 Ferricytochrome c <=> D-Fructose + 2 Ferrocytochrome c + 2 H+ [EC 1.1.2.2]. Enzyme: mannitol dehydrogenase (cytochrome).
- Mannitol <=> D-Fructose. Reaction R00868: Mannitol + NAD+ <=> D-Fructose + NADH + H+ [EC 1.1.1.11, 1.1.1.67]. Catalysed by D-arabinitol 4-dehydrogenase (dalD, K00007); mannitol 2-dehydrogenase (mtlK, MAN, K00045).
- Mannitol <=> D-Fructose. Reaction R00870: Mannitol + NADP+ <=> D-Fructose + NADPH + H+ [EC 1.1.1.138]. Catalysed by mannitol 2-dehydrogenase (NADP+) (LXR1, K28607).
- D-Sorbitol <=> D-Fructose. Reaction R00875: D-Sorbitol + NAD+ <=> D-Fructose + NADH + H+ [EC 1.1.1.14, 1.1.1.15, 1.1.1.-]. Catalysed by L-iditol 2-dehydrogenase (SORD, gutB, K00008); galactitol 2-dehydrogenase / sorbitol dehydrogenase (gdh, sorbD, K21620).
- beta-Alanyl-L-arginine <=> beta-Alanine. Reaction R00912: ATP + L-Arginine + beta-Alanine <=> ADP + Orthophosphate + beta-Alanyl-L-arginine [EC 6.3.2.11]. Catalysed by carnosine synthase (CRNS1, ATPGD1, K14755).
- 2-Hydroxyglutarate <=> Glyoxylate. Reaction R00932: 2-Hydroxyglutarate + CoA <=> Propanoyl-CoA + H2O + Glyoxylate [EC 2.3.3.11]. Enzyme: 4.1.3.10 Transferred to.
- P1,P4-Bis(5'-uridyl) tetraphosphate <=> UTP. Reaction R00969: P1,P4-Bis(5'-uridyl) tetraphosphate + H2O <=> UTP + UMP [EC 3.6.1.17]. Catalysed by bis(5'-nucleosidyl)-tetraphosphatase (NUDT2, K01518).
- Dolichyl phosphate D-mannose <=> GDP-mannose + Dolichyl phosphate. Reaction R01009: GDP-mannose + Dolichyl phosphate <=> GDP + Dolichyl phosphate D-mannose [EC 2.4.1.83]. Catalysed by dolichol-phosphate mannosyltransferase (DPM1, K00721); dolichol phosphate-mannose biosynthesis regulatory protein (DPM2, K09658); dolichol-phosphate mannosyltransferase subunit 3 (DPM3, K09659).
- D-Ribose <=> D-Ribose 5-phosphate. Reaction R01051: ATP + D-Ribose <=> ADP + D-Ribose 5-phosphate [EC 2.7.1.15]. Catalysed by ribokinase (rbsK, RBKS, K00852).
- ADP-ribose <=> D-Ribose 5-phosphate. Reaction R01054: ADP-ribose + H2O <=> AMP + D-Ribose 5-phosphate [EC 3.6.1.13, 3.6.1.21, 3.6.1.53, 3.6.1.-]. Catalysed by ADP-ribose diphosphatase (nudF, K01515); manganese-dependent ADP-ribose/CDP-alcohol diphosphatase (ADPRM, K01517); ADP compounds hydrolase (nudE, K08312); ADP-ribose diphosphatase / 8-oxo-dGDP phosphatase / ADP-D-ribose pyrophosphorylase (NUDT5, K13987); ADP-ribose diphosphatase (NUDT9, K13988); ADP-ribose/FAD diphosphatase (NUDT23, K18453).
- Histamine <=> L-Histidine. Reaction R01167: L-Histidine <=> Histamine + CO2 [EC 4.1.1.22]. Catalysed by histidine decarboxylase (hdc, HDC, K01590).
- Butanal <=> Butanoyl-CoA. Reaction R01172: Butanal + CoA + NAD+ <=> Butanoyl-CoA + NADH + H+ [EC 1.2.1.10, 1.2.1.57, 1.2.1.87]. Catalysed by acetaldehyde dehydrogenase (acetylating) (K00132); acetaldehyde dehydrogenase / alcohol dehydrogenase (adhE, K04072); acetaldehyde dehydrogenase (mhpF, K04073); acetaldehyde/propanal dehydrogenase (bphJ, xylQ, K18366).
- Butanal <=> Butanoyl-CoA. Reaction R01173: Butanal + CoA + NADP+ <=> Butanoyl-CoA + NADPH + H+ [EC 1.2.1.57]. Enzyme: butanal dehydrogenase.
- Butanoylphosphate <=> Butanoyl-CoA. Reaction R01174: Butanoyl-CoA + Orthophosphate <=> CoA + Butanoylphosphate [EC 2.3.1.19]. Catalysed by phosphate butyryltransferase (ptb, K00634).
- D-Glucosamine <=> N-Acetyl-D-glucosamine. Reaction R01200: N-Acetyl-D-glucosamine + H2O <=> D-Glucosamine + Acetate [EC 3.5.1.33]. Enzyme: N-acetylglucosamine deacetylase.
- D-Glucosamine <=> N-Acetyl-D-glucosamine. Reaction R01204: Acetyl-CoA + D-Glucosamine <=> CoA + N-Acetyl-D-glucosamine [EC 2.3.1.3]. Enzyme: glucosamine N-acetyltransferase.
- P1,P4-Bis(5'-guanosyl) tetraphosphate <=> GTP. Reaction R01232: P1,P4-Bis(5'-guanosyl) tetraphosphate + H2O <=> GTP + GMP [EC 3.6.1.17]. Catalysed by bis(5'-nucleosidyl)-tetraphosphatase (NUDT2, K01518).
- L-Asparagine <=> 3-Cyano-L-alanine. Reaction R01267: L-Asparagine <=> 3-Cyano-L-alanine + H2O [EC 3.5.5.4, 4.2.1.65]. Catalysed by beta-cyano-L-alanine hydratase/nitrilase (NIT4, K13035).
- Nicotinamide-beta-riboside <=> Nicotinamide. Reaction R01273: Nicotinamide-beta-riboside + H2O <=> Nicotinamide + D-Ribose [EC 3.2.2.3, 3.2.2.1]. Catalysed by uridine nucleosidase (URH1, K01240).
- O-Acetyl-L-homoserine <=> L-Homocysteine. Reaction R01287: O-Acetyl-L-homoserine + Hydrogen sulfide <=> L-Homocysteine + Acetate [EC 2.5.1.49]. Catalysed by O-acetylhomoserine (thiol)-lyase (metY, K01740).
- L-Asparagine <=> 2-Oxosuccinamate. Reaction R01346: L-Asparagine + 2-Oxo acid <=> 2-Oxosuccinamate + L-Amino acid [EC 2.6.1.14]. Catalysed by asparagine---oxo-acid transaminase (K22457).
- 2-Oxosuccinamate <=> Oxaloacetate. Reaction R00348: 2-Oxosuccinamate + H2O <=> Oxaloacetate + Ammonia [EC 3.5.1.3]. Catalysed by omega-amidase (NIT2, yafV, K13566).
- Phenyllactate <=> Phenylpyruvate. Reaction R01370: Phenyllactate + NAD+ <=> Phenylpyruvate + NADH + H+ [EC 1.1.1.110, 1.1.1.237]. Catalysed by hydroxycarboxylate dehydrogenase B (hcxB, K13574); hydroxyphenylpyruvate reductase (HPPR, K18606); aromatic 2-oxoacid reductase (fldH, K23109).
- Phenyllactate <=> Phenylpyruvate. Reaction R01371: Phenyllactate + NADP+ <=> Phenylpyruvate + NADPH + H+ [EC 1.1.1.237]. Catalysed by hydroxycarboxylate dehydrogenase B (hcxB, K13574); hydroxyphenylpyruvate reductase (HPPR, K18606).
- UDP-L-iduronate <=> UDP-glucuronate. Reaction R01387: UDP-glucuronate <=> UDP-L-iduronate [EC 5.1.3.-].
- Acyl-[acyl-carrier protein] <=> trans-2,3-Dehydroacyl-[acyl-carrier protein]. Reaction R01404: Acyl-[acyl-carrier protein] + NADP+ <=> trans-2,3-Dehydroacyl-[acyl-carrier protein] + NADPH + H+ [EC 1.3.1.10, 1.3.1.104, 1.3.1.39, 1.3.1.-]. Catalysed by enoyl-[acyl-carrier protein] reductase I (fabI, K00208); fatty acid synthase, animal type (FASN, K00665); fatty acid synthase subunit beta, fungi type (FAS1, K00668); mitochondrial enoyl-[acyl-carrier protein] reductase / trans-2-enoyl-CoA reductase (MECR, NRBF1, K07512); enoyl-[acyl-carrier protein] reductase III (fabL, K10780).
